NT5E+SLC29A2
Organism: Homo sapiens

Receptors in cell-cell communication lists:
1. ADORA1 (Adenosine receptor A1): listed by OmniPath ligrecextra; PMID 32514148
2. ADORA2A (Adenosine receptor A2a): listed by OmniPath ligrecextra; PMID 32514148
3. ADORA2B (Adenosine receptor A2b): listed by OmniPath ligrecextra; PMID 32514148
4. ADORA3 (Adenosine receptor A3): listed by OmniPath ligrecextra; PMID 32514148